Organism: Homo sapiens
Type: enzyme
General function: Involved in oxidoreductase activity
Domains: Cu-oxidase (PF00394), Cu-oxidase_2 (PF07731), Cu-oxidase_3 (PF07732)

## Associated metabolites
Copper; Oxygen; Water

## Gene Ontology
Function: ion binding; copper ion binding; cation binding; metal ion binding; binding; catalytic activity; oxidoreductase activity; transition metal ion binding
Process: metabolic process; oxidation reduction

## References
PMID 15489334, PMID 11181995

Protein: CP protein (gene CP, UniProt A5PL27, HMDBP09557, locus 3q23-q25); also called SubName: Ceruloplasmin (Ferroxidase), SubName: Ceruloplasmin (Ferroxidase), isoform CRA_a